Ras-related GTP-binding protein A (gene RRAGA, UniProt Q7L523, HMDBP08565, locus 9p22.1); also called Adenovirus E3 14.7 kDa-interacting protein 1, FIP-1, Rag A, RagA

Organism: Homo sapiens
EC: 3.6.5.-
Location: Nucleus; Cytoplasm
General function: Involved in GTP binding
Specific function: Involved in the RCC1/Ran-GTPase pathway. May play a direct role in a TNF-alpha signaling pathway leading to induction of cell death. May alternatively act as a cellular target for adenovirus E3-14.7K, an inhibitor of TNF-alpha functions, thereby affecting cell death. Has guanine nucleotide-binding activity but undetectable intrinsic GTPase activity
Domains: Gtr1_RagA (PF04670)

Associated metabolites:
Guanosine triphosphate; Guanosine diphosphate; Guanosine monophosphate

Gene Ontology:
Component: cytoplasm; nucleus; intracellular membrane-bounded organelle; membrane-bounded organelle; organelle; intracellular part; cell part
Function: gtp binding; guanyl ribonucleotide binding; guanyl nucleotide binding; binding; nucleotide binding; purine nucleotide binding

References:
PMID 14702039, PMID 15489334, PMID 15164053, PMID 14660641, PMID 7499430, PMID 8995684, PMID 9394008, PMID 11073942